# Conjugated estrogens and bazedoxifene acetate
KEGG drug D10579
Also called: Oestrogens conjugated with bazedoxifene acetate; Duavee (TN); Duavive (TN)

[Properties]
- Component: Conjugated estrogens, Bazedoxifene acetate

[Efficacy]
- Osteoporosis agent

[Diseases]
- Osteoporosis

[Classification]
- Anatomical Therapeutic Chemical (ATC) classification > G GENITO URINARY SYSTEM AND SEX HORMONES > G03 SEX HORMONES AND MODULATORS OF THE GENITAL SYSTEM > G03C ESTROGENS > G03CC Estrogens, combinations with other drugs > G03CC07 Conjugated estrogens and bazedoxifene
- USP drug classification > Hormonal Agents, Stimulant/Replacement/Modifying (Sex Hormones/Modifiers) > Selective Estrogen Receptor Modifying Agents > Bazedoxifene/ Conjugated Estrogens
- New drug approvals in the USA [br08319.html] > New molecular entities and new therapeutic biological products
- New drug approvals in Europe [br08329.html] > European public assessment reports (EPAR) authorised medicine
- New drug approvals in the USA, Europe and Japan [br08328.html] > Approval dates by FDA, EMA and PMDA

[Comment]
- Prevention of postmenopausal osteoporosis
- ATC code: G03CC07
- Product: D10579<US>

[Cross-references]
- PubChem: 254741541
- » Japanese version   » Back
